Alk (anaplastic lymphoma kinase)
Mus musculus, PhosphoSitePlus regulatory sites

Protein type: EC 2.7.10.1; KINASE; Kinase, protein; Membrane protein, integral; Oncoprotein; Protein kinase, TK; Protein kinase, tyrosine (receptor)
UniProt: P97793

Modified sites with a known effect (1):
- Y1592 phosphorylation: CGNVNYGyQQQGLPL | process: carcinogenesis, induced; transcription, induced | PMID 36602782
